TERT: pathway-derived functional interactions
Reactome functional interaction network. Organism: Homo sapiens.

TERT is acted on by [activation, catalysis] PIF1.
TERT is acted on by [activation, same complex, shared input] AKT1.
TERT is acted on by [activation] ANKRD28, IL2, PPP6C, PPP6R3, RUVBL1, RUVBL2, TNKS, UBE3A.
TERT is acted on by [expression control] ESR1, ESR2, ETS2, FLI1, HIF1A, RARB, SP1, TP53, USF1, USF2.
TERT is functionally linked, without direction, to [predicted, same complex, shared input] TEP1.
TERT is functionally linked, without direction, to [same complex, shared input] ABL1, ACD, CTNNB1, DKC1, GAR1, HNRNPC, HSP90AA1, HUS1, LEF1, MTOR, NCL, NFKB1, NHP2, NOP10, PINX1, POT1, PTGES3, RAD1, RAD9A, RPS6KB1, RTEL1, SMARCA4, SMG5, SMG6, TCF7L2, TERF1, TERF2, TERF2IP, TINF2, WRAP53, XRCC5, XRCC6, YWHAE.
TERT is functionally linked, without direction, to [same reaction] MAPK3.
TERT is functionally linked, without direction, to [shared input] TCF7L1.
TERT is inhibited by (-) [inhibition] CDK2, CDKN1B, IFNG, IRF1.